Reaction catalysed:
- Eliminative cleavage of dermatan sulfate containing (1->4)-beta-D-hexosaminyl and (1->3)-beta-D-glucurosonyl or (1->3)-alpha-L-iduronosyl linkages to disaccharides containing 4-deoxy-beta-D-gluc-4-enuronosyl groups to yield a 4,5-unsaturated dermatan-sulfate disaccharide (DeltaUA-GalNAc-4S)

Swiss-Prot proteins (1 in 1 organisms):
- Pedobacter heparinus (strain ATCC 13125 / DSM 2366 / CIP 104194 / JCM 7457 / NBRC 12017 / NCIMB 9290 / NRRL B-14731 / HIM 762-3): cslB (Q46079)

This is EC 4.2.2.19, chondroitin B lyase.
Other names: ChonB; chondroitinase B
Class: Lyases (EC 4.-.-.-) > Carbon-oxygen lyases (EC 4.2.-.-) > Acting on polysaccharides (EC 4.2.2.-)
Comments:
- This is the only lyase that is known to be specific for dermatan sulfate as substrate.
- The minimum substrate length required for catalysis is a tetrasaccharide.
- In general, chondroitin sulfate (CS) and dermatan sulfate (DS) chains comprise a linkage region, a chain cap and a repeat region.
- The repeat region of CS is a repeating disaccharide of glucuronic acid (GlcA) and N-acetylgalactosamine (GalNAc) [-4)GlcA(beta1-3)GalNAc(beta1-]n, which may be O-sulfated on the C-4 and/or C-6 of GalNAc and C-2 of GlcA.
- GlcA residues of CS may be epimerized to iduronic acid (IdoA) forming the repeating disaccharide [-4)IdoA(alpha1-3)GalNAc(beta1-]n of DS.
- Both the concentrations and locations of sulfate-ester substituents vary with glucosaminoglycan source.
